CTP biosynthesis via salvage pathway in Salmonella choleraesuis (strain SC-B67)

Class: Pyrimidine metabolism

Sub-pathway: CTP from cytidine
Step 1 of 3: Uridine kinase, gene udk (SCH_2124), UniProt Q57MN1, EC 2.7.1.48
  uridine + ATP = UMP + ADP + H(+) [RHEA:16825]
  cytidine + ATP = CMP + ADP + H(+) [RHEA:24674]
  Location: Cytoplasm
  Evidence for the pathway: by sequence model
